A pathway curated in 2 organisms.

Sub-pathway: (S)-scoulerine from (S)-reticuline
Step 1 of 1:
- Reticuline oxidase (EC 1.21.3.3), 2 proteins: (S)-reticuline + O2 = (S)-scoulerine + H2O2 + H(+)

Pathway: (S)-scoulerine biosynthesis (alkaloid biosynthesis).
